Thermodynamics of the reactions of L-arabinose isomerase (EC 5.3.1.4), NIST TECRDB

L-arabinose(aq) = L-ribulose(aq)
  Heath E.C.; Horecker B.L.; Smyrniotis P.Z.; Takagi Y.; J. Biol. Chem.; 231 1031 (1958). Method: polarimetry. Buffer: triethanolamine (0.10 mol dm-3).
  - K' 0.16, T 310.15 K, pH 7, rating C
  - K' 0.19, T 326.15 K, pH 7, rating C
  - K' 0.11, T 298.15 K, pH 7, rating C